prmt1 (ZFIN:ZDB-GENE-030131-693)
Organism: Danio rerio
Type: Gene Ontology causal activity model

Annotated activities:
- prmt1 has S-adenosylmethionine-dependent methyltransferase activity [sequence similarity: PMID 15475159]
- prmt1 has arginine N-methyltransferase activity [direct assay: PMID 21214862]
- prmt1 has histone H4R3 methyltransferase activity; causally upstream of or within unnamed entity [mutant phenotype: PMID 21214862]
- prmt1 acts causally upstream of or within convergent extension involved in gastrulation [mutant phenotype: PMID 21214862]